Exopolysaccharide EPS I biosynthesis in Ralstonia nicotianae (strain ATCC BAA-1114 / GMI1000) (Ralstonia solanacearum)

Class: Glycan metabolism

Member: Probable UDP-N-acetylglucosamine 2-epimerase, gene epsC (RSp1017), UniProt P58600, EC 5.1.3.14
  UDP-N-acetyl-alpha-D-glucosamine = UDP-N-acetyl-alpha-D-mannosamine [RHEA:17213]
  Location: Cytoplasm
  Function: May be involved in synthesis of N-acetyltrideoxygalactose, a component of exopolysaccharide EPS I which functions as a virulence factor.
